Model for the cycle of Ste11 synthesis, activation, and degradation during pheromone-induced stimulation of the mating pathway MAPK activation cascade
Pheromone induction promotes Ste11 degradation through a MAPK feedback and ubiquitin-dependent mechanism. R. K. Esch, et al. Proc Natl Acad Sci U S A. 2002 Jul 9;99(14):9160-9165. PMC123111, F5

Model for the cycle of Ste11 synthesis, activation, and degradation during pheromone-induced stimulation of the mating pathway MAPK activation cascade. See text for explanation.
